aromatic alcohol:NAD+ oxidoreductase
KEGG reaction R01487

Equation
Aromatic primary alcohol + NAD+ <=> Aromatic aldehyde + NADH + H+

Compounds
  NAD+ (C00003, C21H28N7O14P2)
  NADH (C00004, C21H29N7O14P2)
  H+ (C00080, H)
  Aromatic aldehyde (C00193, C7H6O)
  Aromatic primary alcohol (C03485, C7H8O)

Substrate-product pairs
  NAD+ / NADH (RC00001)
  Aromatic aldehyde / Aromatic primary alcohol (RC00116)

Enzymes
  aryl-alcohol dehydrogenase (EC 1.1.1.90)

Comment
  general reaction

Cross-references
  RHEA: 12079
